Lactoylglutathione lyase (GLO1, YML004C, UniProt P50107); also called Aldoketomutase, Glyoxalase I, Glx I, Ketone-aldehyde mutase, Methylglyoxalase, S-D-lactoylglutathione methylglyoxal lyase

Organism: Saccharomyces cerevisiae S288C
EC: 4.4.1.5
General function: Involved in lactoylglutathione lyase activity
Specific function: Catalyzes the conversion of hemimercaptal, formed from methylglyoxal and glutathione, to S-lactoylglutathione

Reactions:
Glutathione + Pyruvaldehyde <=> S-Lactoylglutathione
Pyruvaldehyde + Glutathione => S-Lactoylglutathione

Pathways:
Pyruvate metabolism (PW002447); Pyruvate metabolism (ec00620)

Metabolites:
Glutathione; Pyruvaldehyde; S-Lactoylglutathione

Gene Ontology:
Function: carbon-sulfur lyase activity; lactoylglutathione lyase activity; catalytic activity; lyase activity; binding; ion binding; cation binding; metal ion binding

References:
PMID 8824231, PMID 11050082, PMID 9169872, PMID 1777125, PMID 8670139, PMID 14562106